EXTL1 (Homo sapiens): relations recorded in KEGG
The pairs below are inferred automatically from reactions and complexes. Any citations are for those, not for the pair itself.

EXTL1 catalyses a step that follows the step catalysed by B3GLCT; B4GALT5; ENTPD3; EXTL3; GBGT1; GCNT3; GCNT4; GXYLT1; GYS2; LFNG; MGAT5B; OGT; PLOD3; PNPT1; POGLUT1; POMGNT1.
EXTL1 catalyses a step that precedes the step catalysed by AK3; B3GLCT; ENTPD3; ENTPD5; EXTL3; GBGT1; GCNT3; GCNT4; GXYLT1; LFNG; MGAT5B; OGT; PLOD3; PNPT1; POGLUT1; POMGNT1.